PSMC6: innate immunity interactions
Curated in InnateDB. Organism: Homo sapiens.

PSMC6 interacts with Jkamp (physical association). anti tag coimmunoprecipitation, epithelial cell, embryonic kidney cell line, PMID 19269966
PSMC6 physically interacts with HSPB1 (physical interaction). coimmunoprecipitation, monocyte, histiocytic lymphoma cell, PMID 12897149
ZFAND2B interacts with PSMC6 (physical association). anti tag coimmunoprecipitation, epithelial cell, embryonic kidney cell line, PMID 26186194